MNXR148829: R04592

Reaction: FADH2 (MNXM1105762) + 6 H(+) (MNXM1) + (24E)-3alpha,7alpha,12alpha-trihydroxy-5beta-cholest-24-en-26-oyl-CoA (MNXM2747) = FAD (MNXM1364149) + 3alpha,7alpha,12alpha-Trihydroxy-5beta-cholestanoyl-CoA (MNXM740479)
Mass and charge balanced.
Compounds:
- FADH2 (MNXM1105762; chebi:58307), C27H33N9O15P2, charge -2, SMILES CC1=CC2=C(C=C1C)N(C[C@H](O)[C@H](O)[C@H](O)COP(=O)([O-])OP(=O)([O-])OC[C@H]1O[C@@H](N3C=NC4=C3N=CN=C4N)[C@H](O)[C@@H]1O)C1=C(N2)C(=O)NC(=O)N1
- H(+) (MNXM1; mnx:PROTON), H, charge 1, SMILES [H+]
- (24E)-3alpha,7alpha,12alpha-trihydroxy-5beta-cholest-24-en-26-oyl-CoA (MNXM2747; chebi:59879), C48H74N7O20P3S, charge -4, SMILES C/C(=C\CC[C@@H](C)[C@H]1CC[C@H]2[C@@H]3[C@H](O)C[C@@H]4C[C@H](O)CC[C@]4(C)[C@H]3C[C@H](O)[C@]12C)C(=O)SCCNC(=O)CCNC(=O)[C@H](O)C(C)(C)COP(=O)([O-])OP(=O)([O-])OC[C@H]1O[C@@H](N2C=NC3=C2N=CN=C3N)[C@H](O)[C@@H]1OP(=O)([O-])[O-]
- FAD (MNXM1364149; chebi:57692), C27H33N9O15P2, charge 0, SMILES CC1=CC2=C(C=C1C)N(C[C@H](O)[C@H](O)[C@H](O)COP(=O)(O)OP(=O)(O)OC[C@H]1O[C@@H](N3C=NC4=C3N=CN=C4N)[C@H](O)[C@@H]1O)C1=NC(=O)NC(=O)C1=N2
- 3alpha,7alpha,12alpha-Trihydroxy-5beta-cholestanoyl-CoA (MNXM740479; keggC:C04760), C48H80N7O20P3S, charge 0, SMILES CC(CCC[C@@H](C)C1CCC2C3C(C[C@H](O)[C@@]21C)[C@@]1(C)CC[C@@H](O)C[C@H]1C[C@H]3O)C(=O)SCCNC(=O)CCNC(=O)C(O)C(C)(C)COP(=O)(O)OP(=O)(O)OC[C@H]1O[C@@H](N2C=NC3=C2N=CN=C3N)[C@H](O)[C@@H]1OP(=O)(O)O
EC numbers: 1.3.99.-

The same reaction in each source database:
- KEGG R04592: 3alpha,7alpha,12alpha-Trihydroxy-5beta-cholestanoyl-CoA + FAD <=> (24E)-3alpha,7alpha,12alpha-Trihydroxy-5beta-cholest-24-enoyl-CoA + FADH2
- ModelSEED rxn03148 (R04592): FAD + 3alpha,7alpha,12alpha-Trihydroxy-5beta-cholestanoyl-CoA = FADH2 + 3alpha,7alpha,12alpha-Trihydroxy-5beta-cholest-24-enoyl-CoA
